fludioxonil
Danio rerio, Comparative Toxicogenomics Database, MeSH C108339

Interactions in context:
- fludioxonil inhibits the reaction [[6-fluorotestosterone co-treated with Norgestrel] binds to and results in increased activity of AR protein] (PMID 33049310)
- fludioxonil binds to and results in increased activity of ESR1 protein (PMID 33049310)
- fludioxonil binds to and results in increased activity of ESR2A protein (PMID 33049310)
- fludioxonil binds to and results in increased activity of ESR2B protein (PMID 33049310)
- fludioxonil binds to and results in increased activity of PPARG protein (PMID 33049310)
- fludioxonil binds to and results in increased activity of THRAA protein (PMID 33049310)
- fludioxonil binds to and results in increased activity of THRB protein (PMID 33049310)
